Text mining of the figure suggests these Homo sapiens genes: IL25, GATA3, CD86, CD28, CD80, CTLA4, IL33
Text mining of the figure suggests these Mus musculus genes: Gata3, Cd86, Cd28, Cd80, Ctla4

Caption: Differentiation of naïve Th cells into Th2 cells. The T cell receptor (TCR) is triggered by the specific recognition of allergenic peptides presented by MHC molecules (MHC II) (event 1). Even in the absence of TCR triggering, the co-stimulatory and co-inhibitory receptors on the T cells direct the T cell polarization and determine the T cell fate (events 2). The upregulation of transcription factor GATA-3 (event 3) is essential in the polarization towards Th2 since it suppresses Th1 and Th17 polarizing events (event 4) while promoting the IL-4, IL-5 and IL-13 gene translation (event 5), the so called keystones of the Th2 response. Cytokines produced by these polarized Th2 cells, including IL-2 and IL-4 can self-amplify the differentiation process (events 6). ILs interleukins, Rec receptors, CDs cluster of differentiation, TF transcription factors
Paper: Application of the adverse outcome pathway (AOP) concept to structure the available in vivo and in vitro mechanistic data for allergic sensitization to food proteins. Jolanda H. M. van Bilsen, et al. Clin Transl Allergy. 2017;7:13. PMC5429547, F3
Pathway figure: Differentiation of naïve Th cells into Th2 cells
